EC 4.2.1.1: carbonic anhydrase (BRENDA) (part 16 of 30)
Reaction: H2CO3 = CO2 + H2O

Minakuchi, T.; Nishimori, I.; Vullo, D.; Scozzafava, A.; Supuran, C.T. Molecular cloning, characterization, and inhibition studies of the Rv1284 beta-carbonic anhydrase from Mycobacterium tuberculosis with sulfonamides and a sulfamate (2009), J. Med. Chem., 52, 2226-2232.
Organisms: Mycobacterium tuberculosis
Substrates and products: CO2 + H2O <=> H2CO3
Inhibitors (-): 2-aminobenzenesulfonamide; 3-(4-sulfamoylphenyl)propanoic acid; 3-bromosulfanilamide; 4,5-dichloro-benzene-1,3-disulfonamide; 4-(2-aminoethyl)benzenesulfonamide; 4-(2-hydroxyethyl)benzenesulfonamide; 4-(aminomethyl)benzenesulfonamide; 4-(hydroxymethyl)benzenesulfonamide; 4-amino-3-bromobenzenesulfonamide; 4-amino-3-chlorobenzenesulfonamide; 4-amino-3-fluorobenzenesulfonamide; 4-amino-3-iodobenzenesulfonamide; 4-amino-6-(trifluoromethyl)benzene-1,3-disulfonamide; 4-amino-6-chlorobenzene-1,3-disulfonamide; 4-amino-N-(4-sulfamoylbenzyl)benzenesulfonamide; 4-amino-N-[2-(4-sulfamoylphenyl)ethyl]benzenesulfonamide; 4-Aminobenzenesulfonamide; 4-methylbenzenesulfonamide; 4-sulfamoylbenzoic acid; 4-[(2-aminopyrimidin-4-yl)amino]benzenesulfonamide; 5-(2-chlorophenyl)-1,3,4-thiadiazole-2-sulfonamide; 5-amino-1,3,4-thiadiazole-2-sulfonamide; 5-imino-4-methyl-4,5-dihydro-1,3,4-thiadiazole-2-sulfonamide; 5-[[(4-aminophenyl)sulfonyl]amino]-1,3,4-thiadiazole-2-sulfonamide; acetazolamide; benzolamide; brinzolamide; celecoxib; dorzolamide; ethoxzolamide; indisulam; methazolamide; saccharin; sulpiride; sulthiame; topiramate; valdecoxib; zonisamide
Ki: 0.000097 mM for indisulam (at 20°C and pH 8.3, in 20 mM Tris-HCl buffer and 20 mM NaCl); 0.000186 mM for 4-amino-3-bromobenzenesulfonamide (at 20°C and pH 8.3, in 20 mM Tris-HCl buffer and 20 mM NaCl); 0.000481 mM for acetazolamide (at 20°C and pH 8.3, in 20 mM Tris-HCl buffer and 20 mM NaCl); 0.000612 mM for topiramate (at 20°C and pH 8.3, in 20 mM Tris-HCl buffer and 20 mM NaCl); 0.000612 mM for 4-amino-N-(4-sulfamoylbenzyl)benzenesulfonamide (at 20°C and pH 8.3, in 20 mM Tris-HCl buffer and 20 mM NaCl); 0.000744 mM for dorzolamide (at 20°C and pH 8.3, in 20 mM Tris-HCl buffer and 20 mM NaCl); 0.00075 mM for 4-[(2-aminopyrimidin-4-yl)amino]benzenesulfonamide (at 20°C and pH 8.3, in 20 mM Tris-HCl buffer and 20 mM NaCl); 0.000781 mM for methazolamide (at 20°C and pH 8.3, in 20 mM Tris-HCl buffer and 20 mM NaCl); 0.00081 mM for benzolamide (at 20°C and pH 8.3, in 20 mM Tris-HCl buffer and 20 mM NaCl); 0.000839 mM for brinzolamide (at 20°C and pH 8.3, in 20 mM Tris-HCl buffer and 20 mM NaCl); 0.000853 mM for 4-amino-N-[2-(4-sulfamoylphenyl)ethyl]benzenesulfonamide (at 20°C and pH 8.3, in 20 mM Tris-HCl buffer and 20 mM NaCl); 0.000872 mM for 4,5-dichloro-benzene-1,3-disulfonamide (at 20°C and pH 8.3, in 20 mM Tris-HCl buffer and 20 mM NaCl); 0.000905 mM for 5-[[(4-aminophenyl)sulfonyl]amino]-1,3,4-thiadiazole-2-sulfonamide (at 20°C and pH 8.3, in 20 mM Tris-HCl buffer and 20 mM NaCl); 0.00103 mM for ethoxzolamide (at 20°C and pH 8.3, in 20 mM Tris-HCl buffer and 20 mM NaCl); 0.00172 mM for 4-amino-6-chlorobenzene-1,3-disulfonamide (at 20°C and pH 8.3, in 20 mM Tris-HCl buffer and 20 mM NaCl); 0.0023 mM for sulpiride (at 20°C and pH 8.3, in 20 mM Tris-HCl buffer and 20 mM NaCl); 0.00492 mM for 4-methylbenzenesulfonamide (at 20°C and pH 8.3, in 20 mM Tris-HCl buffer and 20 mM NaCl); 0.00516 mM for sulthiame (at 20°C and pH 8.3, in 20 mM Tris-HCl buffer and 20 mM NaCl); 0.00551 mM for 4-(2-hydroxyethyl)benzenesulfonamide (at 20°C and pH 8.3, in 20 mM Tris-HCl buffer and 20 mM NaCl); 0.00748 mM for 5-(2-chlorophenyl)-1,3,4-thiadiazole-2-sulfonamide (at 20°C and pH 8.3, in 20 mM Tris-HCl buffer and 20 mM NaCl); 0.00752 mM for 4-amino-3-chlorobenzenesulfonamide (at 20°C and pH 8.3, in 20 mM Tris-HCl buffer and 20 mM NaCl); 0.00771 mM for 4-amino-3-iodobenzenesulfonamide (at 20°C and pH 8.3, in 20 mM Tris-HCl buffer and 20 mM NaCl); 0.00793 mM for 3-(4-sulfamoylphenyl)propanoic acid (at 20°C and pH 8.3, in 20 mM Tris-HCl buffer and 20 mM NaCl); 0.00796 mM for saccharin (at 20°C and pH 8.3, in 20 mM Tris-HCl buffer and 20 mM NaCl); 0.0081 mM for 4-amino-6-(trifluoromethyl)benzene-1,3-disulfonamide (at 20°C and pH 8.3, in 20 mM Tris-HCl buffer and 20 mM NaCl); 0.00821 mM for 4-sulfamoylbenzoic acid (at 20°C and pH 8.3, in 20 mM Tris-HCl buffer and 20 mM NaCl); 0.00869 mM for 4-(aminomethyl)benzenesulfonamide (at 20°C and pH 8.3, in 20 mM Tris-HCl buffer and 20 mM NaCl); 0.00874 mM for 4-amino-3-fluorobenzenesulfonamide (at 20°C and pH 8.3, in 20 mM Tris-HCl buffer and 20 mM NaCl); 0.00923 mM for 2-aminobenzenesulfonamide (at 20°C and pH 8.3, in 20 mM Tris-HCl buffer and 20 mM NaCl); 0.00956 mM for 4-(2-aminoethyl)benzenesulfonamide (at 20°C and pH 8.3, in 20 mM Tris-HCl buffer and 20 mM NaCl); 0.00956 mM for 4-(hydroxymethyl)benzenesulfonamide (at 20°C and pH 8.3, in 20 mM Tris-HCl buffer and 20 mM NaCl); 0.00984 mM for 4-Aminobenzenesulfonamide (at 20°C and pH 8.3, in 20 mM Tris-HCl buffer and 20 mM NaCl); 0.01035 mM for celecoxib (at 20°C and pH 8.3, in 20 mM Tris-HCl buffer and 20 mM NaCl); 0.01154 mM for 5-amino-1,3,4-thiadiazole-2-sulfonamide (at 20°C and pH 8.3, in 20 mM Tris-HCl buffer and 20 mM NaCl); 0.01265 mM for 5-imino-4-methyl-4,5-dihydro-1,3,4-thiadiazole-2-sulfonamide (at 20°C and pH 8.3, in 20 mM Tris-HCl buffer and 20 mM NaCl); 0.01297 mM for valdecoxib (at 20°C and pH 8.3, in 20 mM Tris-HCl buffer and 20 mM NaCl); 0.02868 mM for zonisamide (at 20°C and pH 8.3, in 20 mM Tris-HCl buffer and 20 mM NaCl)
kcat: 390000 s-1 for CO2 (at 20°C and pH 8.3, in 20 mM Tris-HCl buffer and 20 mM NaCl)
kcat/KM: 37000 mM-1 s-1 for CO2 (at 20°C and pH 8.3, in 20 mM Tris-HCl buffer and 20 mM NaCl)
Cloning: expressed in Escherichia coli BL21(DE3) cells
Purification: glutathione Sepharose 4B column chromatography and sulfonamide affinity chromatography
Names used: beta-carbonic anhydrase; CA 1; Rv1284

Nishimori, I.; Minakuchi, T.; Vullo, D.; Scozzafava, A.; Innocenti, A.; Supuran, C.T. Carbonic anhydrase inhibitors. Cloning, characterization, and inhibition studies of a new beta-carbonic anhydrase from Mycobacterium tuberculosis (2009), J. Med. Chem., 52, 3116-3120.
Organisms: Mycobacterium tuberculosis, Mycobacterium tuberculosis H37Rv
Substrates and products: CO2 + H2O <=> H2CO3 [Mycobacterium tuberculosis, Mycobacterium tuberculosis H37Rv]
Inhibitors (-): 2-amino-pyrimidin-4-yl-sulfanilamide (best inhibitor) [Mycobacterium tuberculosis]; 2-aminobenzenesulfonamide [Mycobacterium tuberculosis]; 3-(4-sulfamoylphenyl)propanoic acid [Mycobacterium tuberculosis]; 4-(2-aminoethyl)benzenesulfonamide [Mycobacterium tuberculosis]; 4-(2-hydroxyethyl)benzenesulfonamide [Mycobacterium tuberculosis]; 4-(aminomethyl)benzenesulfonamide [Mycobacterium tuberculosis]; 4-(hydroxymethyl)benzenesulfonamide [Mycobacterium tuberculosis]; 4-amino-3-bromobenzenesulfonamide [Mycobacterium tuberculosis]; 4-amino-3-chlorobenzenesulfonamide [Mycobacterium tuberculosis]; 4-amino-3-fluorobenzenesulfonamide [Mycobacterium tuberculosis]; 4-amino-3-iodobenzenesulfonamide [Mycobacterium tuberculosis]; 4-amino-6-(trifluoromethyl)benzene-1,3-disulfonamide [Mycobacterium tuberculosis]; 4-amino-6-chlorobenzene-1,3-disulfonamide [Mycobacterium tuberculosis]; 4-amino-N-(4-sulfamoylbenzyl)benzenesulfonamide [Mycobacterium tuberculosis]; 4-amino-N-[2-(4-sulfamoylphenyl)ethyl]benzenesulfonamide [Mycobacterium tuberculosis]; 4-Aminobenzenesulfonamide [Mycobacterium tuberculosis]; 4-methylbenzenesulfonamide [Mycobacterium tuberculosis]; 4-sulfamoylbenzoic acid [Mycobacterium tuberculosis]; 4-[(2-aminopyrimidin-4-yl)amino]benzenesulfonamide [Mycobacterium tuberculosis]; 5-(2-chlorophenyl)-1,3,4-thiadiazole-2-sulfonamide [Mycobacterium tuberculosis]; 5-amino-1,3,4-thiadiazole-2-sulfonamide [Mycobacterium tuberculosis]; 5-imino-4-methyl-4,5-dihydro-1,3,4-thiadiazole-2-sulfonamide [Mycobacterium tuberculosis]; 5-[[(4-aminophenyl)sulfonyl]amino]-1,3,4-thiadiazole-2-sulfonamide [Mycobacterium tuberculosis]; acetazolamide (effective, submicromolar inhibition) [Mycobacterium tuberculosis]; benzolamide [Mycobacterium tuberculosis]; brinzolamide (effective, submicromolar inhibition) [Mycobacterium tuberculosis]; celecoxib [Mycobacterium tuberculosis]; dichlorophenamide (effective, submicromolar inhibition) [Mycobacterium tuberculosis]; dorzolamide (effective, submicromolar inhibition) [Mycobacterium tuberculosis]; ethoxzolamide (effective, submicromolar inhibition) [Mycobacterium tuberculosis]; indisulam [Mycobacterium tuberculosis]; methazolamide (effective, submicromolar inhibition) [Mycobacterium tuberculosis]; saccharin [Mycobacterium tuberculosis]; sulpiride [Mycobacterium tuberculosis]; sulthiame [Mycobacterium tuberculosis]; topiramate [Mycobacterium tuberculosis]; valdecoxib [Mycobacterium tuberculosis]; zonisamide (effective, submicromolar inhibition) [Mycobacterium tuberculosis]
Ki: 0.000091 mM for 2-amino-pyrimidin-4-yl-sulfanilamide (at 20°C, pH 8.3, in 20 mM Tris-HCl and 20 mM NaCl) [Mycobacterium tuberculosis]; 0.000091 mM for 4-[(2-aminopyrimidin-4-yl)amino]benzenesulfonamide (isoform CA 3, at 20°C and pH 8.3, in 20 mM Tris-HCl buffer and 20 mM NaCl) [Mycobacterium tuberculosis]; 0.000104 mM for acetazolamide (at 20°C, pH 8.3, in 20 mM Tris-HCl and 20 mM NaCl) [Mycobacterium tuberculosis]; 0.000137 mM for dorzolamide (at 20°C, pH 8.3, in 20 mM Tris-HCl and 20 mM NaCl) [Mycobacterium tuberculosis]; 0.00017 mM for 4-amino-N-[2-(4-sulfamoylphenyl)ethyl]benzenesulfonamide (isoform CA 3, at 20°C and pH 8.3, in 20 mM Tris-HCl buffer and 20 mM NaCl) [Mycobacterium tuberculosis]; 0.000186 mM for 4-amino-3-bromobenzenesulfonamide (isoform CA 1, at 20°C and pH 8.3, in 20 mM Tris-HCl buffer and 20 mM NaCl) [Mycobacterium tuberculosis]; 0.000201 mM for brinzolamide (at 20°C, pH 8.3, in 20 mM Tris-HCl and 20 mM NaCl) [Mycobacterium tuberculosis]; 0.000208 mM for zonisamide (at 20°C, pH 8.3, in 20 mM Tris-HCl and 20 mM NaCl) [Mycobacterium tuberculosis]; 0.000338 mM for benzolamide (at 20°C, pH 8.3, in 20 mM Tris-HCl and 20 mM NaCl) [Mycobacterium tuberculosis]; 0.000562 mM for methazolamide (at 20°C, pH 8.3, in 20 mM Tris-HCl and 20 mM NaCl) [Mycobacterium tuberculosis]; 0.000594 mM for ethoxzolamide (at 20°C, pH 8.3, in 20 mM Tris-HCl and 20 mM NaCl) [Mycobacterium tuberculosis]; 0.000611 mM for dichlorophenamide (at 20°C, pH 8.3, in 20 mM Tris-HCl and 20 mM NaCl) [Mycobacterium tuberculosis]; 0.000612 mM for 4-amino-N-(4-sulfamoylbenzyl)benzenesulfonamide (isoform CA 1, at 20°C and pH 8.3, in 20 mM Tris-HCl buffer and 20 mM NaCl) [Mycobacterium tuberculosis]; 0.00075 mM for 4-[(2-aminopyrimidin-4-yl)amino]benzenesulfonamide (isoform CA 1, at 20°C and pH 8.3, in 20 mM Tris-HCl buffer and 20 mM NaCl) [Mycobacterium tuberculosis]; 0.000853 mM for 4-amino-N-[2-(4-sulfamoylphenyl)ethyl]benzenesulfonamide (isoform CA 1, at 20°C and pH 8.3, in 20 mM Tris-HCl buffer and 20 mM NaCl) [Mycobacterium tuberculosis]; 0.000905 mM for 5-[[(4-aminophenyl)sulfonyl]amino]-1,3,4-thiadiazole-2-sulfonamide (isoform CA 1, at 20°C and pH 8.3, in 20 mM Tris-HCl buffer and 20 mM NaCl) [Mycobacterium tuberculosis]; 0.00151 mM for 4-amino-3-chlorobenzenesulfonamide (isoform CA 3, at 20°C and pH 8.3, in 20 mM Tris-HCl buffer and 20 mM NaCl) [Mycobacterium tuberculosis]; 0.00172 mM for 4-amino-6-chlorobenzene-1,3-disulfonamide (isoform CA 1, at 20°C and pH 8.3, in 20 mM Tris-HCl buffer and 20 mM NaCl) [Mycobacterium tuberculosis]; 0.00221 mM for 4-amino-N-(4-sulfamoylbenzyl)benzenesulfonamide (isoform CA 3, at 20°C and pH 8.3, in 20 mM Tris-HCl buffer and 20 mM NaCl) [Mycobacterium tuberculosis]; 0.00235 mM for 4-amino-6-(trifluoromethyl)benzene-1,3-disulfonamide (isoform CA 3, at 20°C and pH 8.3, in 20 mM Tris-HCl buffer and 20 mM NaCl) [Mycobacterium tuberculosis]; 0.00251 mM for 4-(2-hydroxyethyl)benzenesulfonamide (isoform CA 3, at 20°C and pH 8.3, in 20 mM Tris-HCl buffer and 20 mM NaCl) [Mycobacterium tuberculosis]; 0.00302 mM for topiramate (at 20°C, pH 8.3, in 20 mM Tris-HCl and 20 mM NaCl) [Mycobacterium tuberculosis]; 0.0031 mM for 5-[[(4-aminophenyl)sulfonyl]amino]-1,3,4-thiadiazole-2-sulfonamide (isoform CA 3, at 20°C and pH 8.3, in 20 mM Tris-HCl buffer and 20 mM NaCl) [Mycobacterium tuberculosis]; 0.00342 mM for 4-(2-aminoethyl)benzenesulfonamide (isoform CA 3, at 20°C and pH 8.3, in 20 mM Tris-HCl buffer and 20 mM NaCl) [Mycobacterium tuberculosis]; 0.00492 mM for 4-methylbenzenesulfonamide (isoform CA 1, at 20°C and pH 8.3, in 20 mM Tris-HCl buffer and 20 mM NaCl) [Mycobacterium tuberculosis]; 0.00551 mM for 4-(2-hydroxyethyl)benzenesulfonamide (isoform CA 1, at 20°C and pH 8.3, in 20 mM Tris-HCl buffer and 20 mM NaCl) [Mycobacterium tuberculosis]; 0.00581 mM for 4-amino-3-iodobenzenesulfonamide (isoform CA 3, at 20°C and pH 8.3, in 20 mM Tris-HCl buffer and 20 mM NaCl) [Mycobacterium tuberculosis]; 0.00624 mM for 2-aminobenzenesulfonamide (isoform CA 3, at 20°C and pH 8.3, in 20 mM Tris-HCl buffer and 20 mM NaCl) [Mycobacterium tuberculosis]
Ki: 0.00672 mM for sulthiame (at 20°C, pH 8.3, in 20 mM Tris-HCl and 20 mM NaCl) [Mycobacterium tuberculosis]; 0.00702 mM for 4-methylbenzenesulfonamide (isoform CA 3, at 20°C and pH 8.3, in 20 mM Tris-HCl buffer and 20 mM NaCl) [Mycobacterium tuberculosis]; 0.00711 mM for 4-Aminobenzenesulfonamide (isoform CA 3, at 20°C and pH 8.3, in 20 mM Tris-HCl buffer and 20 mM NaCl) [Mycobacterium tuberculosis]; 0.00715 mM for saccharin (at 20°C, pH 8.3, in 20 mM Tris-HCl and 20 mM NaCl) [Mycobacterium tuberculosis]; 0.00732 mM for 4-amino-3-bromobenzenesulfonamide (isoform CA 3, at 20°C and pH 8.3, in 20 mM Tris-HCl buffer and 20 mM NaCl) [Mycobacterium tuberculosis]; 0.00733 mM for 4-(aminomethyl)benzenesulfonamide (isoform CA 3, at 20°C and pH 8.3, in 20 mM Tris-HCl buffer and 20 mM NaCl) [Mycobacterium tuberculosis]; 0.0074 mM for 4-sulfamoylbenzoic acid (isoform CA 3, at 20°C and pH 8.3, in 20 mM Tris-HCl buffer and 20 mM NaCl) [Mycobacterium tuberculosis]; 0.00748 mM for 5-(2-chlorophenyl)-1,3,4-thiadiazole-2-sulfonamide (isoform CA 1, at 20°C and pH 8.3, in 20 mM Tris-HCl buffer and 20 mM NaCl) [Mycobacterium tuberculosis]; 0.00752 mM for 4-amino-3-chlorobenzenesulfonamide (isoform CA 1, at 20°C and pH 8.3, in 20 mM Tris-HCl buffer and 20 mM NaCl) [Mycobacterium tuberculosis]; 0.0076 mM for 5-(2-chlorophenyl)-1,3,4-thiadiazole-2-sulfonamide (isoform CA 3, at 20°C and pH 8.3, in 20 mM Tris-HCl buffer and 20 mM NaCl) [Mycobacterium tuberculosis]; 0.00763 mM for 5-amino-1,3,4-thiadiazole-2-sulfonamide (isoform CA 3, at 20°C and pH 8.3, in 20 mM Tris-HCl buffer and 20 mM NaCl) [Mycobacterium tuberculosis]; 0.00771 mM for 4-amino-3-iodobenzenesulfonamide (isoform CA 1, at 20°C and pH 8.3, in 20 mM Tris-HCl buffer and 20 mM NaCl) [Mycobacterium tuberculosis]; 0.00776 mM for celecoxib (at 20°C, pH 8.3, in 20 mM Tris-HCl and 20 mM NaCl) [Mycobacterium tuberculosis]; 0.00781 mM for valdecoxib (at 20°C, pH 8.3, in 20 mM Tris-HCl and 20 mM NaCl) [Mycobacterium tuberculosis]; 0.00782 mM for 4-(hydroxymethyl)benzenesulfonamide (isoform CA 3, at 20°C and pH 8.3, in 20 mM Tris-HCl buffer and 20 mM NaCl) [Mycobacterium tuberculosis]; 0.00783 mM for 3-(4-sulfamoylphenyl)propanoic acid (isoform CA 3, at 20°C and pH 8.3, in 20 mM Tris-HCl buffer and 20 mM NaCl) [Mycobacterium tuberculosis]; 0.00784 mM for indisulam (at 20°C, pH 8.3, in 20 mM Tris-HCl and 20 mM NaCl) [Mycobacterium tuberculosis]; 0.0079 mM for 4-amino-3-fluorobenzenesulfonamide (isoform CA 3, at 20°C and pH 8.3, in 20 mM Tris-HCl buffer and 20 mM NaCl) [Mycobacterium tuberculosis]; 0.00792 mM for sulpiride (at 20°C, pH 8.3, in 20 mM Tris-HCl and 20 mM NaCl) [Mycobacterium tuberculosis]; 0.00792 mM for 5-imino-4-methyl-4,5-dihydro-1,3,4-thiadiazole-2-sulfonamide (isoform CA 3, at 20°C and pH 8.3, in 20 mM Tris-HCl buffer and 20 mM NaCl) [Mycobacterium tuberculosis]; 0.00793 mM for 3-(4-sulfamoylphenyl)propanoic acid (isoform CA 1, at 20°C and pH 8.3, in 20 mM Tris-HCl buffer and 20 mM NaCl) [Mycobacterium tuberculosis]; 0.0081 mM for 4-amino-6-(trifluoromethyl)benzene-1,3-disulfonamide (isoform CA 1, at 20°C and pH 8.3, in 20 mM Tris-HCl buffer and 20 mM NaCl) [Mycobacterium tuberculosis]; 0.00821 mM for 4-sulfamoylbenzoic acid (isoform CA 1, at 20°C and pH 8.3, in 20 mM Tris-HCl buffer and 20 mM NaCl) [Mycobacterium tuberculosis]; 0.00869 mM for 4-(aminomethyl)benzenesulfonamide (isoform CA 1, at 20°C and pH 8.3, in 20 mM Tris-HCl buffer and 20 mM NaCl) [Mycobacterium tuberculosis]; 0.00874 mM for 4-amino-3-fluorobenzenesulfonamide (isoform CA 1, at 20°C and pH 8.3, in 20 mM Tris-HCl buffer and 20 mM NaCl) [Mycobacterium tuberculosis]; 0.00923 mM for 2-aminobenzenesulfonamide (isoform CA 1, at 20°C and pH 8.3, in 20 mM Tris-HCl buffer and 20 mM NaCl) [Mycobacterium tuberculosis]; 0.00956 mM for 4-(2-aminoethyl)benzenesulfonamide (isoform CA 1, at 20°C and pH 8.3, in 20 mM Tris-HCl buffer and 20 mM NaCl) [Mycobacterium tuberculosis]; 0.00956 mM for 4-(hydroxymethyl)benzenesulfonamide (isoform CA 1, at 20°C and pH 8.3, in 20 mM Tris-HCl buffer and 20 mM NaCl) [Mycobacterium tuberculosis]
Ki: 0.00984 mM for 4-Aminobenzenesulfonamide (isoform CA 1, at 20°C and pH 8.3, in 20 mM Tris-HCl buffer and 20 mM NaCl) [Mycobacterium tuberculosis]; 0.01154 mM for 5-amino-1,3,4-thiadiazole-2-sulfonamide (isoform CA 1, at 20°C and pH 8.3, in 20 mM Tris-HCl buffer and 20 mM NaCl) [Mycobacterium tuberculosis]; 0.01265 mM for 5-imino-4-methyl-4,5-dihydro-1,3,4-thiadiazole-2-sulfonamide (isoform CA 1, at 20°C and pH 8.3, in 20 mM Tris-HCl buffer and 20 mM NaCl) [Mycobacterium tuberculosis]; 0.0217 mM for 4-amino-6-chlorobenzene-1,3-disulfonamide (isoform CA 3, at 20°C and pH 8.3, in 20 mM Tris-HCl buffer and 20 mM NaCl) [Mycobacterium tuberculosis]
kcat: 430000 s-1 for CO2 (at 20°C, pH 8.3, in 20 mM Tris-HCl and 20 mM NaCl) [Mycobacterium tuberculosis]
kcat/KM: 40000 mM-1 s-1 for CO2 (at 20°C, pH 8.3, in 20 mM Tris-HCl and 20 mM NaCl) [Mycobacterium tuberculosis]
Cloning: expressed in Escherichia coli [Mycobacterium tuberculosis]
Names used: CA 3 [Mycobacterium tuberculosis]; carbonic anhydrase [Mycobacterium tuberculosis]

Joseph, P.; Turtaut, F.; Ouahrani-Bettache, S.; Montero, J.L.; Nishimori, I.; Minakuchi, T.; Vullo, D.; Scozzafava, A.; Koehler, S.; Winum, J.Y.; Supuran, C.T. Cloning, characterization, and inhibition studies of a beta-carbonic anhydrase from Brucella suis (2010), J. Med. Chem., 53, 2277-2285.
Organisms: Brucella suis
Protein: A0A0H3GB68
Substrates and products: CO2 + H2O <=> H2CO3
Inhibitors (-): 2-aminobenzenesulfonamide; 2-hydrazinylbenzenesulfonamide; 4,5-dichloro-benzene-1,3-disulfonamide; 4-(2-aminoethyl)benzenesulfonamide; 4-(2-hydroxyethyl)benzenesulfonamide; 4-(aminomethyl)benzenesulfonamide; 4-(hydroxymethyl)benzenesulfonamide; 4-amino-3,5-dibromobenzenesulfonamide; 4-amino-3,5-diiodobenzenesulfonamide; 4-amino-3-chlorobenzenesulfonamide; 4-amino-3-fluorobenzenesulfonamide; 4-amino-6-(trifluoromethyl)benzene-1,3-disulfonamide; 4-amino-6-chlorobenzene-1,3-disulfonamide; 4-amino-N-(4-sulfamoylbenzyl)benzenesulfonamide; 4-amino-N-[2-(4-sulfamoylphenyl)ethyl]benzenesulfonamide; 4-Aminobenzenesulfonamide; 4-hydrazinylbenzenesulfonamide; 4-methylbenzenesulfonamide; 4-sulfamoyl-N-[2-(4-sulfamoylphenyl)ethyl]benzamide; 4-sulfamoylbenzoic acid; 4-[(2-aminopyrimidin-4-yl)amino]benzenesulfonamide; 5-(2-chlorophenyl)-1,3,4-thiadiazole-2-sulfonamide; 5-amino-1,3,4-thiadiazole-2-sulfonamide; 5-imino-4-methyl-4,5-dihydro-1,3,4-thiadiazole-2-sulfonamide; 5-[[(4-amino-3-chloro-5-fluorophenyl)sulfonyl]amino]-1,3,4-thiadiazole-2-sulfonamide; 5-[[(4-aminophenyl)sulfonyl]amino]-1,3,4-thiadiazole-2-sulfonamide; 6-hydroxy-1,3-benzothiazole-2-sulfonamide; acetazolamide; benzolamide; brinzolamide; celecoxib (best CA 1 inhibitor); dorzolamide (best CA 1 inhibitor); ethoxzolamide (best CA 1 inhibitor); indisulam; methazolamide; sulpiride (best CA 1 inhibitor); topiramate; valdecoxib (best CA 1 inhibitor); zonisamide
Ki: 0.000017 mM for ethoxzolamide (in 10-20 mM Tris, pH 8.3, 10-20 mM NaCl); 0.000018 mM for celecoxib (in 10-20 mM Tris, pH 8.3, 10-20 mM NaCl); 0.000019 mM for valdecoxib (in 10-20 mM Tris, pH 8.3, 10-20 mM NaCl); 0.000019 mM for sulpiride (in 10-20 mM Tris, pH 8.3, 10-20 mM NaCl); 0.000021 mM for dorzolamide (in 10-20 mM Tris, pH 8.3, 10-20 mM NaCl); 0.000021 mM for 4-[(2-aminopyrimidin-4-yl)amino]benzenesulfonamide (isoform CA I, in 10-20 mM Tris, pH 8.3, 10-20 mM NaCl); 0.000027 mM for 4-sulfamoyl-N-[2-(4-sulfamoylphenyl)ethyl]benzamide (isoform CA I, in 10-20 mM Tris, pH 8.3, 10-20 mM NaCl); 0.000033 mM for 5-(2-chlorophenyl)-1,3,4-thiadiazole-2-sulfonamide (isoform CA I, in 10-20 mM Tris, pH 8.3, 10-20 mM NaCl); 0.000048 mM for 6-hydroxy-1,3-benzothiazole-2-sulfonamide (isoform CA I, in 10-20 mM Tris, pH 8.3, 10-20 mM NaCl); 0.000063 mM for acetazolamide (in 10-20 mM Tris, pH 8.3, 10-20 mM NaCl); 0.00007 mM for 5-[[(4-aminophenyl)sulfonyl]amino]-1,3,4-thiadiazole-2-sulfonamide (isoform CA I, in 10-20 mM Tris, pH 8.3, 10-20 mM NaCl); 0.000186 mM for 5-[[(4-amino-3-chloro-5-fluorophenyl)sulfonyl]amino]-1,3,4-thiadiazole-2-sulfonamide (isoform CA I, in 10-20 mM Tris, pH 8.3, 10-20 mM NaCl); 0.000243 mM for 4-amino-3,5-dibromobenzenesulfonamide (isoform CA I, in 10-20 mM Tris, pH 8.3, 10-20 mM NaCl); 0.00034 mM for 4-sulfamoylbenzoic acid (isoform CA I, in 10-20 mM Tris, pH 8.3, 10-20 mM NaCl); 0.000345 mM for 4-amino-3,5-diiodobenzenesulfonamide (isoform CA I, in 10-20 mM Tris, pH 8.3, 10-20 mM NaCl); 0.000745 mM for 4-amino-N-[2-(4-sulfamoylphenyl)ethyl]benzenesulfonamide (isoform CA I, in 10-20 mM Tris, pH 8.3, 10-20 mM NaCl); 0.000754 mM for 4-(hydroxymethyl)benzenesulfonamide (isoform CA I, in 10-20 mM Tris, pH 8.3, 10-20 mM NaCl); 0.000768 mM for 4-(aminomethyl)benzenesulfonamide (isoform CA I, in 10-20 mM Tris, pH 8.3, 10-20 mM NaCl); 0.0008 mM for 4-amino-3-chlorobenzenesulfonamide (isoform CA I, in 10-20 mM Tris, pH 8.3, 10-20 mM NaCl); 0.000865 mM for 4-(2-hydroxyethyl)benzenesulfonamide (isoform CA I, in 10-20 mM Tris, pH 8.3, 10-20 mM NaCl); 0.00088 mM for 4-(2-aminoethyl)benzenesulfonamide (isoform CA I, in 10-20 mM Tris, pH 8.3, 10-20 mM NaCl); 0.00094 mM for 4-amino-6-chlorobenzene-1,3-disulfonamide (isoform CA I, in 10-20 mM Tris, pH 8.3, 10-20 mM NaCl); 0.001035 mM for 2-hydrazinylbenzenesulfonamide (isoform CA I, in 10-20 mM Tris, pH 8.3, 10-20 mM NaCl); 0.00105 mM for 4-amino-N-(4-sulfamoylbenzyl)benzenesulfonamide (isoform CA I, in 10-20 mM Tris, pH 8.3, 10-20 mM NaCl); 0.00107 mM for 4-amino-3-fluorobenzenesulfonamide (isoform CA I, in 10-20 mM Tris, pH 8.3, 10-20 mM NaCl); 0.00121 mM for 5-amino-1,3,4-thiadiazole-2-sulfonamide (isoform CA I, in 10-20 mM Tris, pH 8.3, 10-20 mM NaCl); 0.00143 mM for 5-imino-4-methyl-4,5-dihydro-1,3,4-thiadiazole-2-sulfonamide (isoform CA I, in 10-20 mM Tris, pH 8.3, 10-20 mM NaCl); 0.00158 mM for 4-methylbenzenesulfonamide (isoform CA I, in 10-20 mM Tris, pH 8.3, 10-20 mM NaCl); 0.0024 mM for 4-hydrazinylbenzenesulfonamide (isoform CA I, in 10-20 mM Tris, pH 8.3, 10-20 mM NaCl); 0.0025 mM for 4-Aminobenzenesulfonamide (isoform CA I, in 10-20 mM Tris, pH 8.3, 10-20 mM NaCl); 0.00483 mM for 4-amino-6-(trifluoromethyl)benzene-1,3-disulfonamide (isoform CA I, in 10-20 mM Tris, pH 8.3, 10-20 mM NaCl); 0.00587 mM for 2-aminobenzenesulfonamide (isoform CA I, in 10-20 mM Tris, pH 8.3, 10-20 mM NaCl)
kcat: 640000 s-1 for CO2 (in 10-20 mM Tris, pH 8.3, 10-20 mM NaCl)
kcat/KM: 39000 mM-1 s-1 for CO2 (in 10-20 mM Tris, pH 8.3, 10-20 mM NaCl)
Subunits: homodimer (2 * 25000, SDS-PAGE)
Molecular weight: 25000 Da (2 * 25000, SDS-PAGE)
Cloning: expressed in Escherichia coli BL21(DE3) cells
Purification: Talon Co2+-affinity resin column chromatography, gel filtration
Names used: beta-carbonic anhydrase; CA 1

Gitto, R.; Agnello, S.; Ferro, S.; De Luca, L.; Vullo, D.; Brynda, J.; Mader, P.; Supuran, C.T.; Chimirri, A. Identification of 3,4-dihydroisoquinoline-2(1H)-sulfonamides as potent carbonic anhydrase inhibitors: synthesis, biological evaluation, and enzyme--ligand X-ray studies (2010), J. Med. Chem., 53, 2401-2408.
Organisms: Homo sapiens
Protein: CA2 (P00918)
Substrates and products: CO2 + H2O <=> H2CO3
Inhibitors (-): 1-cyclohexyl-6,7-dimethoxy-3,4-dihydroisoquinoline-2(1H)-sulfonamide; 1-cyclopentyl-6,7-dimethoxy-3,4-dihydroisoquinoline-2(1H)-sulfonamide; 1-cyclopropyl-6,7-dimethoxy-3,4-dihydroisoquinoline-2(1H)-sulfonamide; 1-n-butyl-6,7-dimethoxy-3,4-dihydroisoquinoline-2(1H)-sulfonamide; 3,4-dihydroisoquinoline-2(1H)-sulfonamide; 6,7-dimethoxy-1-ethyl-3,4-dihydroisoquinoline-2(1H)-sulfonamide; 6,7-dimethoxy-1-isopropyl-3,4-dihydroisoquinoline-2(1H)-sulfonamide; 6,7-dimethoxy-1-methyl-3,4-dihydroisoquinoline-2(1H)-sulfonamide; 6,7-dimethoxy-1-phenyl-3,4-dihydroisoquinoline-2(1H)-sulfonamide; 6,7-dimethoxy-1-propyl-3,4-dihydroisoquinoline-2(1H)-sulfonamide; acetazolamide; topiramate; zonisamide
Ki: 0.0000047 mM for 1-cyclopropyl-6,7-dimethoxy-3,4-dihydroisoquinoline-2(1H)-sulfonamide (isoform CA XIV, in 10-20 mM HEPES (pH 7.5) or Tris (pH 8.3) as buffers and 20 mM Na2SO4 or 20 mM NaClO4, at 22°C); 0.0000051 mM for zonisamide (isoform CA IX, in 10-20 mM HEPES (pH 7.5) or Tris (pH 8.3) as buffers and 20 mM Na2SO4 or 20 mM NaClO4, at 22°C); 0.0000055 mM for 1-cyclohexyl-6,7-dimethoxy-3,4-dihydroisoquinoline-2(1H)-sulfonamide (isoform CA IX, in 10-20 mM HEPES (pH 7.5) or Tris (pH 8.3) as buffers and 20 mM Na2SO4 or 20 mM NaClO4, at 22°C); 0.000006 mM for 3,4-dihydroisoquinoline-2(1H)-sulfonamide (isoform CA XIV, in 10-20 mM HEPES (pH 7.5) or Tris (pH 8.3) as buffers and 20 mM Na2SO4 or 20 mM NaClO4, at 22°C); 0.0000061 mM for 1-cyclopropyl-6,7-dimethoxy-3,4-dihydroisoquinoline-2(1H)-sulfonamide (isoform CA IX, in 10-20 mM HEPES (pH 7.5) or Tris (pH 8.3) as buffers and 20 mM Na2SO4 or 20 mM NaClO4, at 22°C); 0.0000064 mM for 1-n-butyl-6,7-dimethoxy-3,4-dihydroisoquinoline-2(1H)-sulfonamide (isoform CA XIV, in 10-20 mM HEPES (pH 7.5) or Tris (pH 8.3) as buffers and 20 mM Na2SO4 or 20 mM NaClO4, at 22°C); 0.0000085 mM for 1-n-butyl-6,7-dimethoxy-3,4-dihydroisoquinoline-2(1H)-sulfonamide (isoform CA IX, in 10-20 mM HEPES (pH 7.5) or Tris (pH 8.3) as buffers and 20 mM Na2SO4 or 20 mM NaClO4, at 22°C); 0.0000094 mM for 6,7-dimethoxy-1-ethyl-3,4-dihydroisoquinoline-2(1H)-sulfonamide (isoform CA IX, in 10-20 mM HEPES (pH 7.5) or Tris (pH 8.3) as buffers and 20 mM Na2SO4 or 20 mM NaClO4, at 22°C); 0.0000095 mM for 6,7-dimethoxy-1-methyl-3,4-dihydroisoquinoline-2(1H)-sulfonamide (isoform CA IX, in 10-20 mM HEPES (pH 7.5) or Tris (pH 8.3) as buffers and 20 mM Na2SO4 or 20 mM NaClO4, at 22°C); 0.0000096 mM for 6,7-dimethoxy-1-ethyl-3,4-dihydroisoquinoline-2(1H)-sulfonamide (isoform CA XIV, in 10-20 mM HEPES (pH 7.5) or Tris (pH 8.3) as buffers and 20 mM Na2SO4 or 20 mM NaClO4, at 22°C); 0.0000098 mM for 6,7-dimethoxy-1-methyl-3,4-dihydroisoquinoline-2(1H)-sulfonamide (isoform CA XIV, in 10-20 mM HEPES (pH 7.5) or Tris (pH 8.3) as buffers and 20 mM Na2SO4 or 20 mM NaClO4, at 22°C); 0.00001 mM for topiramate (isoform CA II, in 10-20 mM HEPES (pH 7.5) or Tris (pH 8.3) as buffers and 20 mM Na2SO4 or 20 mM NaClO4, at 22°C); 0.000012 mM for acetazolamide (isoform CA II, in 10-20 mM HEPES (pH 7.5) or Tris (pH 8.3) as buffers and 20 mM Na2SO4 or 20 mM NaClO4, at 22°C); 0.000025 mM for acetazolamide (isoform CA IX, in 10-20 mM HEPES (pH 7.5) or Tris (pH 8.3) as buffers and 20 mM Na2SO4 or 20 mM NaClO4, at 22°C); 0.0000328 mM for 3,4-dihydroisoquinoline-2(1H)-sulfonamide (isoform CA II, in 10-20 mM HEPES (pH 7.5) or Tris (pH 8.3) as buffers and 20 mM Na2SO4 or 20 mM NaClO4, at 22°C); 0.000035 mM for zonisamide (isoform CA II, in 10-20 mM HEPES (pH 7.5) or Tris (pH 8.3) as buffers and 20 mM Na2SO4 or 20 mM NaClO4, at 22°C); 0.000037 mM for 3,4-dihydroisoquinoline-2(1H)-sulfonamide (isoform CA IX, in 10-20 mM HEPES (pH 7.5) or Tris (pH 8.3) as buffers and 20 mM Na2SO4 or 20 mM NaClO4, at 22°C); 0.000041 mM for acetazolamide (isoform CA XIV, in 10-20 mM HEPES (pH 7.5) or Tris (pH 8.3) as buffers and 20 mM Na2SO4 or 20 mM NaClO4, at 22°C); 0.000056 mM for zonisamide (isoform CA I, in 10-20 mM HEPES (pH 7.5) or Tris (pH 8.3) as buffers and 20 mM Na2SO4 or 20 mM NaClO4, at 22°C); 0.000058 mM for topiramate (isoform CA IX, in 10-20 mM HEPES (pH 7.5) or Tris (pH 8.3) as buffers and 20 mM Na2SO4 or 20 mM NaClO4, at 22°C); 0.0000763 mM for 6,7-dimethoxy-1-propyl-3,4-dihydroisoquinoline-2(1H)-sulfonamide (isoform CA IX, in 10-20 mM HEPES (pH 7.5) or Tris (pH 8.3) as buffers and 20 mM Na2SO4 or 20 mM NaClO4, at 22°C); 0.0000873 mM for 6,7-dimethoxy-1-ethyl-3,4-dihydroisoquinoline-2(1H)-sulfonamide (isoform CA II, in 10-20 mM HEPES (pH 7.5) or Tris (pH 8.3) as buffers and 20 mM Na2SO4 or 20 mM NaClO4, at 22°C); 0.0000945 mM for 6,7-dimethoxy-1-methyl-3,4-dihydroisoquinoline-2(1H)-sulfonamide (isoform CA II, in 10-20 mM HEPES (pH 7.5) or Tris (pH 8.3) as buffers and 20 mM Na2SO4 or 20 mM NaClO4, at 22°C)
Ki: 0.0001 mM for 1-cyclohexyl-6,7-dimethoxy-3,4-dihydroisoquinoline-2(1H)-sulfonamide (isoform CA I, in 10-20 mM HEPES (pH 7.5) or Tris (pH 8.3) as buffers and 20 mM Na2SO4 or 20 mM NaClO4, at 22°C); 0.000105 mM for 1-cyclopropyl-6,7-dimethoxy-3,4-dihydroisoquinoline-2(1H)-sulfonamide (isoform CA II, in 10-20 mM HEPES (pH 7.5) or Tris (pH 8.3) as buffers and 20 mM Na2SO4 or 20 mM NaClO4, at 22°C); 0.000178 mM for 1-cyclohexyl-6,7-dimethoxy-3,4-dihydroisoquinoline-2(1H)-sulfonamide (isoform CA XIV, in 10-20 mM HEPES (pH 7.5) or Tris (pH 8.3) as buffers and 20 mM Na2SO4 or 20 mM NaClO4, at 22°C); 0.00025 mM for acetazolamide (isoform CA I, in 10-20 mM HEPES (pH 7.5) or Tris (pH 8.3) as buffers and 20 mM Na2SO4 or 20 mM NaClO4, at 22°C); 0.00025 mM for topiramate (isoform CA I, in 10-20 mM HEPES (pH 7.5) or Tris (pH 8.3) as buffers and 20 mM Na2SO4 or 20 mM NaClO4, at 22°C); 0.000302 mM for 6,7-dimethoxy-1-isopropyl-3,4-dihydroisoquinoline-2(1H)-sulfonamide (isoform CA XIV, in 10-20 mM HEPES (pH 7.5) or Tris (pH 8.3) as buffers and 20 mM Na2SO4 or 20 mM NaClO4, at 22°C); 0.00033 mM for 6,7-dimethoxy-1-isopropyl-3,4-dihydroisoquinoline-2(1H)-sulfonamide (isoform CA IX, in 10-20 mM HEPES (pH 7.5) or Tris (pH 8.3) as buffers and 20 mM Na2SO4 or 20 mM NaClO4, at 22°C); 0.0004 mM for 1-cyclopentyl-6,7-dimethoxy-3,4-dihydroisoquinoline-2(1H)-sulfonamide (isoform CA IX, in 10-20 mM HEPES (pH 7.5) or Tris (pH 8.3) as buffers and 20 mM Na2SO4 or 20 mM NaClO4, at 22°C); 0.00065 mM for 1-cyclohexyl-6,7-dimethoxy-3,4-dihydroisoquinoline-2(1H)-sulfonamide (isoform CA II, in 10-20 mM HEPES (pH 7.5) or Tris (pH 8.3) as buffers and 20 mM Na2SO4 or 20 mM NaClO4, at 22°C); 0.00082 mM for 1-n-butyl-6,7-dimethoxy-3,4-dihydroisoquinoline-2(1H)-sulfonamide (isoform CA II, in 10-20 mM HEPES (pH 7.5) or Tris (pH 8.3) as buffers and 20 mM Na2SO4 or 20 mM NaClO4, at 22°C); 0.00146 mM for topiramate (isoform CA XIV, in 10-20 mM HEPES (pH 7.5) or Tris (pH 8.3) as buffers and 20 mM Na2SO4 or 20 mM NaClO4, at 22°C); 0.00151 mM for 3,4-dihydroisoquinoline-2(1H)-sulfonamide (isoform CA I, in 10-20 mM HEPES (pH 7.5) or Tris (pH 8.3) as buffers and 20 mM Na2SO4 or 20 mM NaClO4, at 22°C); 0.00165 mM for 1-cyclopentyl-6,7-dimethoxy-3,4-dihydroisoquinoline-2(1H)-sulfonamide (isoform CA XIV, in 10-20 mM HEPES (pH 7.5) or Tris (pH 8.3) as buffers and 20 mM Na2SO4 or 20 mM NaClO4, at 22°C); 0.00182 mM for 6,7-dimethoxy-1-propyl-3,4-dihydroisoquinoline-2(1H)-sulfonamide (isoform CA I, in 10-20 mM HEPES (pH 7.5) or Tris (pH 8.3) as buffers and 20 mM Na2SO4 or 20 mM NaClO4, at 22°C); 0.001975 mM for 6,7-dimethoxy-1-propyl-3,4-dihydroisoquinoline-2(1H)-sulfonamide (isoform CA II, in 10-20 mM HEPES (pH 7.5) or Tris (pH 8.3) as buffers and 20 mM Na2SO4 or 20 mM NaClO4, at 22°C); 0.002754 mM for 6,7-dimethoxy-1-propyl-3,4-dihydroisoquinoline-2(1H)-sulfonamide (isoform CA XIV, in 10-20 mM HEPES (pH 7.5) or Tris (pH 8.3) as buffers and 20 mM Na2SO4 or 20 mM NaClO4, at 22°C); 0.0028 mM for 6,7-dimethoxy-1-ethyl-3,4-dihydroisoquinoline-2(1H)-sulfonamide (isoform CA I, in 10-20 mM HEPES (pH 7.5) or Tris (pH 8.3) as buffers and 20 mM Na2SO4 or 20 mM NaClO4, at 22°C); 0.00315 mM for 6,7-dimethoxy-1-isopropyl-3,4-dihydroisoquinoline-2(1H)-sulfonamide (isoform CA I, in 10-20 mM HEPES (pH 7.5) or Tris (pH 8.3) as buffers and 20 mM Na2SO4 or 20 mM NaClO4, at 22°C); 0.00378 mM for 1-cyclopropyl-6,7-dimethoxy-3,4-dihydroisoquinoline-2(1H)-sulfonamide (isoform CA I, in 10-20 mM HEPES (pH 7.5) or Tris (pH 8.3) as buffers and 20 mM Na2SO4 or 20 mM NaClO4, at 22°C); 0.00386 mM for 6,7-dimethoxy-1-phenyl-3,4-dihydroisoquinoline-2(1H)-sulfonamide (isoform CA XIV, in 10-20 mM HEPES (pH 7.5) or Tris (pH 8.3) as buffers and 20 mM Na2SO4 or 20 mM NaClO4, at 22°C); 0.00395 mM for 1-n-butyl-6,7-dimethoxy-3,4-dihydroisoquinoline-2(1H)-sulfonamide (isoform CA I, in 10-20 mM HEPES (pH 7.5) or Tris (pH 8.3) as buffers and 20 mM Na2SO4 or 20 mM NaClO4, at 22°C); 0.0041 mM for 1-cyclopentyl-6,7-dimethoxy-3,4-dihydroisoquinoline-2(1H)-sulfonamide (isoform CA I, in 10-20 mM HEPES (pH 7.5) or Tris (pH 8.3) as buffers and 20 mM Na2SO4 or 20 mM NaClO4, at 22°C)
Ki: 0.00525 mM for zonisamide (isoform CA XIV, in 10-20 mM HEPES (pH 7.5) or Tris (pH 8.3) as buffers and 20 mM Na2SO4 or 20 mM NaClO4, at 22°C); 0.00641 mM for 6,7-dimethoxy-1-methyl-3,4-dihydroisoquinoline-2(1H)-sulfonamide (isoform CA I, in 10-20 mM HEPES (pH 7.5) or Tris (pH 8.3) as buffers and 20 mM Na2SO4 or 20 mM NaClO4, at 22°C); 0.00844 mM for 6,7-dimethoxy-1-phenyl-3,4-dihydroisoquinoline-2(1H)-sulfonamide (isoform CA IX, in 10-20 mM HEPES (pH 7.5) or Tris (pH 8.3) as buffers and 20 mM Na2SO4 or 20 mM NaClO4, at 22°C); 0.00898 mM for 6,7-dimethoxy-1-phenyl-3,4-dihydroisoquinoline-2(1H)-sulfonamide (isoform CA I, in 10-20 mM HEPES (pH 7.5) or Tris (pH 8.3) as buffers and 20 mM Na2SO4 or 20 mM NaClO4, at 22°C); 0.0157 mM for 6,7-dimethoxy-1-phenyl-3,4-dihydroisoquinoline-2(1H)-sulfonamide (isoform CA II, in 10-20 mM HEPES (pH 7.5) or Tris (pH 8.3) as buffers and 20 mM Na2SO4 or 20 mM NaClO4, at 22°C); 0.235 mM for 6,7-dimethoxy-1-isopropyl-3,4-dihydroisoquinoline-2(1H)-sulfonamide (isoform CA II, in 10-20 mM HEPES (pH 7.5) or Tris (pH 8.3) as buffers and 20 mM Na2SO4 or 20 mM NaClO4, at 22°C); 0.35 mM for 1-cyclopentyl-6,7-dimethoxy-3,4-dihydroisoquinoline-2(1H)-sulfonamide (isoform CA II, in 10-20 mM HEPES (pH 7.5) or Tris (pH 8.3) as buffers and 20 mM Na2SO4 or 20 mM NaClO4, at 22°C)
Crystal structure: isoform CA II in complex with 6,7-dimethoxy-3,4-dihydroisoquinoline-2(1H)-sulfonamide, hanging drop vapor diffusion method, using 2.5 M (NH4)2SO4, 0.3 M NaCl, 100 mM Tris-Cl, pH 8.2
Names used: CA I (isoform); CA II (isoform); CA IX (isoform); CA XIV (isoform); carbonic anhydrase